CNB 001
Homo sapiens, Comparative Toxicogenomics Database, MeSH C529348

Interactions in context:
- CNB 001 inhibits the reaction [APP protein modified form results in increased secretion of 12-Hydroxy-5,8,10,14-eicosatetraenoic Acid] (PMID 28721267)
- CNB 001 inhibits the reaction [APP protein modified form results in increased secretion of 15-hydroxy-5,8,11,13-eicosatetraenoic acid] (PMID 28721267)
- CNB 001 inhibits the reaction [APP protein modified form results in increased secretion of 5-hydroxy-6,8,11,14-eicosatetraenoic acid] (PMID 28721267)
- CNB 001 inhibits the reaction [APP protein modified form results in increased secretion of Dinoprostone] (PMID 28721267)
- CNB 001 inhibits the reaction [APP protein modified form results in increased secretion of Prostaglandin D2] (PMID 28721267)

Effects on cell and tissue processes:
- CNB 001 inhibits the reaction [APP protein modified form results in decreased cellular metabolic process], in Neurons, Cell Line, Tumor (PMID 28721267)
